Pathway: UDP-N-acetyl-alpha-D-glucosamine biosynthesis
Organism: Acholeplasma laidlawii (strain PG-8A)

Class: Nucleotide-sugar biosynthesis

Sub-pathway: N-acetyl-alpha-D-glucosamine 1-phosphate from alpha-D-glucosamine 6-phosphate (route II)
Step 2 of 2: Bifunctional protein GlmU, gene glmU (ACL_1036), UniProt A9NH16, EC 2.7.7.23, 2.3.1.157
  alpha-D-glucosamine 1-phosphate + acetyl-CoA = N-acetyl-alpha-D-glucosamine 1-phosphate + CoA + H(+) [RHEA:13725]
  N-acetyl-alpha-D-glucosamine 1-phosphate + UTP + H(+) = UDP-N-acetyl-alpha-D-glucosamine + diphosphate [RHEA:13509]
  Cofactors: Mg(2+)
  Location: Cytoplasm
  Function: Catalyzes the last two sequential reactions in the de novo biosynthetic pathway for UDP-N-acetylglucosamine (UDP-GlcNAc). The C-terminal domain catalyzes the transfer of acetyl group from acetyl coenzyme A to glucosamine-1-phosphate (GlcN-1-P) to produce N-acetylglucosamine-1-phosphate (GlcNAc-1-P), which is converted into UDP-GlcNAc by the transfer of uridine 5-monophosphate (from uridine 5-triphosphate), a reaction catalyzed by the N-terminal domain.
  Evidence for the pathway: by sequence model

Sub-pathway: UDP-N-acetyl-alpha-D-glucosamine from N-acetyl-alpha-D-glucosamine 1-phosphate
Step 1 of 1: Bifunctional protein GlmU, gene glmU (ACL_1036), UniProt A9NH16, EC 2.7.7.23, 2.3.1.157
  alpha-D-glucosamine 1-phosphate + acetyl-CoA = N-acetyl-alpha-D-glucosamine 1-phosphate + CoA + H(+) [RHEA:13725]
  N-acetyl-alpha-D-glucosamine 1-phosphate + UTP + H(+) = UDP-N-acetyl-alpha-D-glucosamine + diphosphate [RHEA:13509]
  Cofactors: Mg(2+)
  Location: Cytoplasm
  Function: Catalyzes the last two sequential reactions in the de novo biosynthetic pathway for UDP-N-acetylglucosamine (UDP-GlcNAc). The C-terminal domain catalyzes the transfer of acetyl group from acetyl coenzyme A to glucosamine-1-phosphate (GlcN-1-P) to produce N-acetylglucosamine-1-phosphate (GlcNAc-1-P), which is converted into UDP-GlcNAc by the transfer of uridine 5-monophosphate (from uridine 5-triphosphate), a reaction catalyzed by the N-terminal domain.
  Evidence for the pathway: by sequence model
